alpha-Tocopherol (part 1 of 2)
Homo sapiens, Comparative Toxicogenomics Database, MeSH D024502

Alpha-Tocopherol results in increased expression of mRNA:
- CPT1A, CYP3A4, PPARA (PMID 17936189)
- CAT, SOD1 (PMID 19083475)
- CYP2E1, CYP4F2 (PMID 28062356)
- NOS3 (PMID 16949522)
- PPARG (PMID 14521714)

Alpha-Tocopherol results in increased expression of protein:
- CAT, SOD1 (PMID 19083475)
- CYP4F2 (PMID 28062356)
- HBG2 (PMID 2606537)
- NOS3 (PMID 16949522)
- PPARG (PMID 14521714)

Alpha-Tocopherol analog results in increased phosphorylation of protein:
- EIF2A, MAPK8, MAPK9 (PMID 20686688)

Alpha-Tocopherol results in decreased expression of protein:
- APOA1 (PMID 16423621)
- TNF (PMID 18191645)

Alpha-Tocopherol results in decreased activity of protein:
- CASP3 (PMID 15095415)
- PTGS2 (PMID 15225597)

Alpha-Tocopherol analog results in increased cleavage of protein:
- CASP8, CASP9 (PMID 20686688)

Alpha-Tocopherol analog results in increased expression of protein:
- DDIT3, TNFRSF10B (PMID 20686688)

Alpha-Tocopherol results in increased activity of protein:
- NFKB1, PPARG (PMID 19083475)

Alpha-Tocopherol analog results in increased expression of mRNA:
- TNFRSF10B, XBP1 (PMID 20686688)

Alpha-Tocopherol results in decreased expression of mRNA:
- APOA1 (PMID 16423621)

Alpha-Tocopherol analog results in decreased expression of mRNA:
- BCL2 (PMID 20686688)

Alpha-Tocopherol analog results in decreased expression of protein:
- BCL2 (PMID 20686688)

Alpha-Tocopherol affects the expression of mRNA:
- HMOX1 (PMID 8743975)

Alpha-Tocopherol affects the activity of protein polymorphism:
- HP (PMID 19769483)

Alpha-Tocopherol metabolite results in decreased activity of protein:
- PTGS2 (PMID 15225597)

Alpha-Tocopherol affects the localization of protein:
- RELA (PMID 16882165)

Interactions in context:
- ALB protein inhibits the reaction [alpha-Tocopherol binds to and results in decreased activity of ACHE protein] (PMID 34506764)
- alpha-Tocopherol binds to and results in decreased activity of ACHE protein (PMID 34506764)
- [alpha-Tocopherol co-treated with Paraoxon] results in decreased activity of ACHE protein (PMID 34506764)
- alpha-Tocopherol promotes the reaction [2-(2-cresyl)-4H-1-3-2-benzodioxaphosphorin-2-oxide results in decreased activity of ACHE protein] (PMID 34506764)
- alpha-Tocopherol inhibits the reaction [28-O-acetylbetulin-3-ylglucopyranoside results in decreased phosphorylation of AKT1 protein] (PMID 22343715)
- [alpha-Tocopherol co-treated with hempseed oil co-treated with Glycerol co-treated with Propylene Glycol] results in increased secretion of ALB protein (PMID 36372912)
- alpha-Tocopherol inhibits the reaction [Ozone results in increased expression of ANO6 mRNA] (PMID 27886375)
- alpha-Tocopherol promotes the reaction [APOB protein results in increased reduction of Copper] (PMID 11368321)
- alpha-Tocopherol inhibits the reaction [APP protein results in increased activity of MAPK14 protein] (PMID 12684028)
- alpha-Tocopherol inhibits the reaction [APP protein results in increased activity of MAPK8 protein] (PMID 12684028)
- alpha-Tocopherol inhibits the reaction [Tamoxifen results in increased phosphorylation of ATF2 protein] (PMID 14645110)
- alpha-Tocopherol inhibits the reaction [Oxygen deficiency results in increased expression of BACE1 mRNA] (PMID 19196431)
- alpha-Tocopherol affects the reaction [Lipopolysaccharides results in increased expression of BAX protein] (PMID 11805214)
- alpha-Tocopherol inhibits the reaction [Hydrogen Peroxide results in increased expression of BAX protein] (PMID 36058301)
- alpha-Tocopherol affects the reaction [Lipopolysaccharides results in decreased expression of BCL2 protein] (PMID 11805214)
- alpha-Tocopherol inhibits the reaction [Hydrogen Peroxide results in decreased expression of BCL2 protein] (PMID 36058301)
- benzyloxycarbonyl-isoleucyl-glutamyl-threonyl-aspartic acid fluoromethyl ketone inhibits the reaction [alpha-Tocopherol analog results in decreased expression of BCL2 protein] (PMID 20686688)
- DDIT3 mRNA affects the reaction [alpha-Tocopherol analog results in decreased expression of BCL2 protein] (PMID 20686688)
- salubrinal inhibits the reaction [alpha-Tocopherol analog results in decreased expression of BCL2 protein] (PMID 20686688)
- TNFRSF10B mRNA affects the reaction [alpha-Tocopherol analog results in decreased expression of BCL2 protein] (PMID 20686688)
- [alpha-Tocopherol co-treated with hempseed oil co-treated with Glycerol co-treated with Propylene Glycol] results in decreased secretion of BPIFB1 protein (PMID 36372912)
- [alpha-Tocopherol co-treated with beta-ionone] results in increased activity of CASP3 protein (PMID 17618090)
- [alpha-Tocopherol co-treated with Tretinoin] results in increased activity of CASP3 protein (PMID 17874176)
- alpha-Tocopherol inhibits the reaction [7-ketocholesterol results in increased activity of CASP3 protein] (PMID 12450566)
- alpha-Tocopherol inhibits the reaction [Acetaldehyde results in increased activity of CASP3 protein] (PMID 14722101)
- alpha-Tocopherol inhibits the reaction [cholest-5-en-3 beta,7 alpha-diol results in increased activity of CASP3 protein] (PMID 12450566)
- alpha-Tocopherol inhibits the reaction [Galactosamine results in increased cleavage of and results in increased activity of CASP3 protein] (PMID 17936189)
- alpha-Tocopherol inhibits the reaction [Hydrogen Peroxide results in increased expression of CASP3 protein] (PMID 36058301)
- alpha-Tocopherol inhibits the reaction [S-(1,2-dichlorovinyl)cysteine results in increased activity of CASP3 protein] (PMID 29129777)
- alpha-Tocopherol inhibits the reaction [Vitamin A results in increased activity of CASP3 protein] (PMID 17618090)
- alpha-Tocopherol promotes the reaction [Amiodarone results in increased activity of CASP3 protein] (PMID 23042730)
- alpha-Tocopherol promotes the reaction [beta Carotene metabolite results in decreased activity of CASP3 protein] (PMID 17618090)
- alpha-Tocopherol promotes the reaction [TNF protein promotes the reaction [Amiodarone results in increased activity of CASP3 protein]] (PMID 23042730)
- alpha-Tocopherol results in increased cleavage of and results in increased activity of CASP3 protein (PMID 21869839)
- alpha-Tocopherol inhibits the reaction [S-(1,2-dichlorovinyl)cysteine results in increased activity of CASP7 protein] (PMID 29129777)
- alpha-Tocopherol promotes the reaction [Amiodarone results in increased activity of CASP7 protein] (PMID 23042730)
- alpha-Tocopherol promotes the reaction [TNF protein promotes the reaction [Amiodarone results in increased activity of CASP7 protein]] (PMID 23042730)
- alpha-Tocopherol inhibits the reaction [Hydrogen Peroxide results in increased expression of CASP9 protein] (PMID 36058301)
- alpha-Tocopherol results in increased cleavage of and results in increased activity of CASP9 protein (PMID 21869839)
- alpha-Tocopherol inhibits the reaction [Hexachlorobenzene results in increased activity of CAT protein] (PMID 26365763)
- alpha-Tocopherol inhibits the reaction [Hydrogen Peroxide results in decreased expression of and results in decreased activity of CAT protein] (PMID 36058301)
- alpha-Tocopherol inhibits the reaction [Hydrogen Peroxide results in decreased expression of CAT mRNA] (PMID 36058301)
- alpha-Tocopherol inhibits the reaction [Lysophosphatidylcholines results in increased expression of CAV1 mRNA] (PMID 27257344)
- alpha-Tocopherol inhibits the reaction [Cadmium results in decreased expression of CFTR protein] (PMID 20363832)
- alpha-Tocopherol inhibits the reaction [Ozone results in increased expression of CLCN3 mRNA] (PMID 27886375)
- alpha-Tocopherol inhibits the reaction [Galactosamine results in decreased expression of CPT1A mRNA] (PMID 17936189)
- alpha-Tocopherol promotes the reaction [NR1I2 results in increased expression of CPT1A mRNA] (PMID 17936189)
- [Tretinoin co-treated with alpha-Tocopherol] results in increased expression of CRABP2 mRNA (PMID 15225641)
- [Tretinoin co-treated with alpha-Tocopherol] results in increased expression of CRABP2 protein (PMID 15225641)
- [alpha-Tocopherol co-treated with gamma-Tocopherol] results in decreased expression of CRP protein (PMID 18191645)
- alpha-Tocopherol inhibits the reaction [Tetradecanoylphorbol Acetate results in increased secretion of CXCL8 protein] (PMID 19135038)
- alpha-Tocopherol inhibits the reaction [TNF protein results in increased expression of and results in increased secretion of CXCL8 protein] (PMID 25551565)
- alpha-Tocopherol inhibits the reaction [TNF protein results in increased expression of CXCL8 mRNA] (PMID 25551565)
- [Ascorbic Acid co-treated with alpha-Tocopherol co-treated with ferulic acid] inhibits the reaction [[Ozone co-treated with Oxygen] results in increased expression of CXCL8 mRNA] (PMID 26270818)
- [Ascorbic Acid co-treated with Lycopene co-treated with alpha-Tocopherol] inhibits the reaction [TNF protein results in increased expression of and results in increased secretion of CXCL8 protein] (PMID 25551565)
- [Ascorbic Acid co-treated with Lycopene co-treated with alpha-Tocopherol] inhibits the reaction [TNF protein results in increased expression of CXCL8 mRNA] (PMID 25551565)
- alpha-Tocopherol inhibits the reaction [CYP3A4 protein results in increased hydroxylation of Testosterone] (PMID 31102695)
- alpha-Tocopherol inhibits the reaction [Galactosamine results in decreased expression of CYP3A4 mRNA] (PMID 17936189)
- Galactosamine inhibits the reaction [alpha-Tocopherol results in increased expression of CYP3A4 mRNA] (PMID 17936189)
- alpha-Tocopherol inhibits the reaction [CYP3A5 protein results in increased hydroxylation of Testosterone] (PMID 31102695)
- alpha-Tocopherol inhibits the reaction [Ethanol results in decreased expression of CYP4F2 protein] (PMID 28062356)
- benzyloxycarbonyl-isoleucyl-glutamyl-threonyl-aspartic acid fluoromethyl ketone inhibits the reaction [alpha-Tocopherol analog results in increased expression of DDIT3 protein] (PMID 20686688)
- salubrinal inhibits the reaction [alpha-Tocopherol analog results in increased expression of DDIT3 protein] (PMID 20686688)
- benzyloxycarbonyl-isoleucyl-glutamyl-threonyl-aspartic acid fluoromethyl ketone inhibits the reaction [alpha-Tocopherol analog results in increased phosphorylation of EIF2A protein] (PMID 20686688)
- salubrinal inhibits the reaction [alpha-Tocopherol analog results in increased phosphorylation of EIF2A protein] (PMID 20686688)
- alpha-Tocopherol inhibits the reaction [Glucose results in increased expression of and results in increased secretion of FN1 protein] (PMID 9225831)
- alpha-Tocopherol inhibits the reaction [bis(2-hydroxy-2-ethylbutanoato)oxochromate(V) results in increased phosphorylation of FYN protein] (PMID 14572611)
- alpha-Tocopherol inhibits the reaction [Potassium Dichromate results in increased phosphorylation of FYN protein] (PMID 14572611)
- [alpha-Tocopherol co-treated with Paraquat] results in increased expression of GCLC mRNA (PMID 24530478)
- [alpha-Tocopherol co-treated with Paraquat] results in increased expression of GCLM mRNA (PMID 24530478)
- alpha-Tocopherol inhibits the reaction [Hexachlorobenzene results in increased activity of GPX1 protein] (PMID 26365763)
- alpha-Tocopherol inhibits the reaction [Hydrogen Peroxide results in decreased expression of GPX1 mRNA] (PMID 36058301)
- alpha-Tocopherol inhibits the reaction [Sodium Selenite results in increased expression of GPX4 mRNA] (PMID 14642406)
- alpha-Tocopherol inhibits the reaction [benzo(a)pyrene-7,8-dione results in increased expression of HMOX1 protein] (PMID 22053912)
- alpha-Tocopherol inhibits the reaction [Hydrogen Peroxide results in decreased expression of HMOX1 mRNA] (PMID 36058301)
- alpha-Tocopherol inhibits the reaction [Hydrogen Peroxide results in decreased expression of HMOX1 protein] (PMID 36058301)
- alpha-Tocopherol inhibits the reaction [TNF protein results in increased expression of ICAM1 mRNA] (PMID 25551565)
- alpha-Tocopherol inhibits the reaction [Vehicle Emissions results in increased expression of ICAM1 protein] (PMID 22313677)
- [Ascorbic Acid co-treated with Lycopene co-treated with alpha-Tocopherol] inhibits the reaction [TNF protein results in increased expression of ICAM1 mRNA] (PMID 25551565)
- alpha-Tocopherol inhibits the reaction [[manganese chloride results in increased abundance of Manganese] which results in increased phosphorylation of IKBKB protein] (PMID 34310962)
- alpha-Tocopherol promotes the reaction [TNF protein results in increased expression of and results in increased secretion of IL10 protein] (PMID 25551565)
- [Ascorbic Acid co-treated with Lycopene co-treated with alpha-Tocopherol] promotes the reaction [TNF protein results in increased expression of and results in increased secretion of IL10 protein] (PMID 25551565)
- alpha-Tocopherol inhibits the reaction [2,2',4,4'-tetrabromodiphenyl ether results in increased expression of and results in increased secretion of IL6 protein] (PMID 24296301)
- alpha-Tocopherol inhibits the reaction [Tamoxifen results in increased phosphorylation of JUN protein] (PMID 14645110)
- alpha-Tocopherol inhibits the reaction [Glucose results in decreased activity of KCNH2 protein] (PMID 12531891)
- alpha-Tocopherol inhibits the reaction [Hydrogen Peroxide results in increased expression of KEAP1 mRNA] (PMID 36058301)
- alpha-Tocopherol inhibits the reaction [Hydrogen Peroxide results in increased expression of KEAP1 protein] (PMID 36058301)
- alpha-Tocopherol inhibits the reaction [bis(2-hydroxy-2-ethylbutanoato)oxochromate(V) results in increased phosphorylation of LCK protein] (PMID 14572611)
- alpha-Tocopherol inhibits the reaction [Potassium Dichromate results in increased phosphorylation of LCK protein] (PMID 14572611)
- [Ascorbic Acid co-treated with alpha-Tocopherol co-treated with ferulic acid] inhibits the reaction [[Ozone co-treated with Oxygen] results in increased secretion of LDHA protein] (PMID 26270818)
- [alpha-Tocopherol co-treated with hempseed oil co-treated with Glycerol co-treated with Propylene Glycol] results in decreased secretion of LGALS3BP protein (PMID 36372912)
- alpha-Tocopherol inhibits the reaction [bis(2-hydroxy-2-ethylbutanoato)oxochromate(V) results in increased phosphorylation of LYN protein] (PMID 14572611)
- alpha-Tocopherol inhibits the reaction [Potassium Dichromate results in increased phosphorylation of LYN protein] (PMID 14572611)
- alpha-Tocopherol inhibits the reaction [Tamoxifen results in decreased phosphorylation of MAPK1 protein] (PMID 17011908)
- alpha-Tocopherol inhibits the reaction [[4-hydroxy-2-nonenal co-treated with Hydrogen Peroxide] results in increased activity of MAPK14 protein] (PMID 12684028)
- alpha-Tocopherol inhibits the reaction [Tamoxifen results in increased activity of MAPK14 protein] (PMID 14645110)
- alpha-Tocopherol inhibits the reaction [Tamoxifen results in decreased phosphorylation of MAPK3 protein] (PMID 17011908)
- alpha-Tocopherol inhibits the reaction [Tamoxifen results in increased activity of MAPK3 protein] (PMID 14645110)
- alpha-Tocopherol inhibits the reaction [Tamoxifen results in increased activity of MAPK8 protein] (PMID 14645110)
- benzyloxycarbonyl-isoleucyl-glutamyl-threonyl-aspartic acid fluoromethyl ketone inhibits the reaction [alpha-Tocopherol analog results in increased phosphorylation of MAPK8 protein] (PMID 20686688)
- salubrinal inhibits the reaction [alpha-Tocopherol analog results in increased phosphorylation of MAPK8 protein] (PMID 20686688)
- benzyloxycarbonyl-isoleucyl-glutamyl-threonyl-aspartic acid fluoromethyl ketone inhibits the reaction [alpha-Tocopherol analog results in increased phosphorylation of MAPK9 protein] (PMID 20686688)
- salubrinal inhibits the reaction [alpha-Tocopherol analog results in increased phosphorylation of MAPK9 protein] (PMID 20686688)
- alpha-Tocopherol inhibits the reaction [Tamoxifen results in increased expression of MBP protein] (PMID 14645110)
- [alpha-Tocopherol co-treated with hempseed oil co-treated with Glycerol co-treated with Propylene Glycol] results in decreased secretion of MUC4 protein (PMID 36372912)
- alpha-Tocopherol promotes the reaction [Hydrogen Peroxide affects the localization of NFE2L2 protein] (PMID 36058301)
- [Ascorbic Acid co-treated with alpha-Tocopherol co-treated with ferulic acid] promotes the reaction [[Ozone co-treated with Oxygen] results in increased localization of NFE2L2 protein] (PMID 26270818)
- alpha-Tocopherol inhibits the reaction [Galactosamine results in increased activity of [NFKB1 protein binds to NFKB1 protein]] (PMID 17936189)
- alpha-Tocopherol inhibits the reaction [Galactosamine results in increased activity of [RELA protein binds to NFKB1 protein]] (PMID 17936189)
- alpha-Tocopherol inhibits the reaction [TNF protein results in increased expression of NFKBIA mRNA] (PMID 25551565)
- [Ascorbic Acid co-treated with Lycopene co-treated with alpha-Tocopherol] inhibits the reaction [TNF protein results in increased expression of NFKBIA mRNA] (PMID 25551565)
- alpha-Tocopherol inhibits the reaction [Galactosamine results in increased expression of NOS2 mRNA] (PMID 17936189)
- alpha-Tocopherol inhibits the reaction [Hydrogen Peroxide results in decreased expression of NQO1 mRNA] (PMID 36058301)
- alpha-Tocopherol inhibits the reaction [Hydrogen Peroxide results in decreased expression of NQO1 protein] (PMID 36058301)
- alpha-Tocopherol inhibits the reaction [Rotenone affects the localization of PARK7 protein] (PMID 16439141)
- alpha-Tocopherol inhibits the reaction [Tamoxifen results in increased cleavage of PARP1 protein] (PMID 14645110)
- alpha-Tocopherol inhibits the reaction [Hydrogen Peroxide results in increased expression of PGK1 protein] (PMID 18603805)
- alpha-Tocopherol inhibits the reaction [Arsenic promotes the reaction [Humic Substances results in decreased activity of PLG protein]] (PMID 11419606)
- alpha-Tocopherol inhibits the reaction [Humic Substances results in decreased activity of PLG protein] (PMID 11419606)
- alpha-Tocopherol inhibits the reaction [Galactosamine results in decreased expression of PPARA mRNA] (PMID 17936189)
- alpha-Tocopherol affects the reaction [[manganese chloride results in increased abundance of Manganese] which affects the localization of RELA protein] (PMID 34310962)
- [Ascorbic Acid co-treated with alpha-Tocopherol co-treated with ferulic acid] inhibits the reaction [[Ozone co-treated with Oxygen] results in increased localization of RELA protein] (PMID 26270818)
- alpha-Tocopherol inhibits the reaction [28-O-acetylbetulin-3-ylglucopyranoside results in decreased phosphorylation of RPS6 protein] (PMID 22343715)
- [Tretinoin co-treated with alpha-Tocopherol co-treated with Okadaic Acid] results in decreased phosphorylation of RXRA protein (PMID 15225641)
- [Tretinoin co-treated with alpha-Tocopherol] results in decreased phosphorylation of RXRA protein (PMID 15225641)
- alpha-Tocopherol inhibits the reaction [Hydrogen Peroxide results in increased expression of SELE protein] (PMID 12566129)
- alpha-Tocopherol inhibits the reaction [TNF protein results in increased expression of SELE mRNA] (PMID 25551565)
- [Ascorbic Acid co-treated with Lycopene co-treated with alpha-Tocopherol] inhibits the reaction [TNF protein results in increased expression of SELE mRNA] (PMID 25551565)
- alpha-Tocopherol inhibits the reaction [[manganese chloride results in increased abundance of Manganese] which results in decreased expression of SLC1A2 mRNA] (PMID 34310962)
- alpha-Tocopherol inhibits the reaction [[manganese chloride results in increased abundance of Manganese] which results in decreased expression of SLC1A2 protein] (PMID 34310962)
- [alpha-Tocopherol co-treated with Paraquat] results in increased expression of SLC7A11 mRNA (PMID 24530478)
- [alpha-Tocopherol co-treated with Paraquat] results in increased expression of SLC7A11 protein (PMID 24530478)
- [alpha-Tocopherol co-treated with hempseed oil co-treated with Glycerol co-treated with Propylene Glycol] results in decreased secretion of SLPI protein (PMID 36372912)
- SMAD4 results in decreased susceptibility to [Fluorouracil co-treated with alpha-Tocopherol] (PMID 20562578)
- alpha-Tocopherol inhibits the reaction [Rotenone results in increased expression of SNCA protein] (PMID 16439141)
- alpha-Tocopherol inhibits the reaction [Hexachlorobenzene results in increased activity of SOD1 protein] (PMID 26365763)
- alpha-Tocopherol inhibits the reaction [Hydrogen Peroxide results in decreased activity of TERT protein] (PMID 20112180)
- [alpha-Tocopherol co-treated with hempseed oil co-treated with Glycerol co-treated with Propylene Glycol] results in increased secretion of TF protein (PMID 36372912)
- [alpha-Tocopherol co-treated with gamma-Tocopherol] results in decreased expression of TNF protein (PMID 18191645)
- alpha-Tocopherol inhibits the reaction [Lipopolysaccharides results in increased expression of TNF protein] (PMID 11805214)
- alpha-Tocopherol inhibits the reaction [[manganese chloride results in increased abundance of Manganese] which results in increased secretion of TNF protein] (PMID 34310962)
- alpha-Tocopherol inhibits the reaction [Tetradecanoylphorbol Acetate results in increased secretion of TNF protein] (PMID 19135038)
- alpha-Tocopherol inhibits the reaction [TNF protein results in increased abundance of Reactive Oxygen Species] (PMID 16750838)
- alpha-Tocopherol inhibits the reaction [TNF protein results in increased expression of and results in increased secretion of TNF protein] (PMID 25551565)
- alpha-Tocopherol inhibits the reaction [TNF protein results in increased expression of TNF mRNA] (PMID 25551565, 25551565)
- [Ascorbic Acid co-treated with Lycopene co-treated with alpha-Tocopherol] inhibits the reaction [TNF protein results in increased expression of and results in increased secretion of TNF protein] (PMID 25551565)
